TRIM32 function in the regulation of cell size
Drosophila TRIM32 cooperates with glycolytic enzymes to promote cell growth. Simranjot Bawa, et al. eLife. 2020;9:e52358. PMC7105379, Figure 8

Biochemical interactions between TRIM32 and glycolytic enzymes such as Ald or Pglym cooperate in maintaining glycolytic activity for the synthesis of macromolecules required for cell growth. Loss of TRIM32 results in reduced levels of glycolytic enzymes, reduced glycolytic pathway intermediates, and compromises cell growth.

Candidate Homo sapiens genes, from OCR of the figure and alias matching: TRIM32, BBOX1, ABCD1
